Escherichia coli serotype O:8 O antigen biosynthesis (MetaCyc pathway; reactions matched in BKMS-react)

- UDP-N-acetylglucosamine-undecaprenyl-phosphate N-acetylglucosaminephosphotransferase (EC 2.7.8.33) [Escherichia coli K-12 wecA; Bacillus subtilis subsp. subtilis str. 168 tagO]: UDP-N-acetyl-alpha-D-glucosamine + ditrans,octacis-undecaprenyl phosphate = UMP + N-acetyl-alpha-D-glucosaminyl-diphospho-ditrans,octacis-undecaprenol
   note: natural substrates
   ids: KEGG R08856; MetaCyc GLCNACPTRANS-RXN; BRENDA BR49478
- N-acetyl-alpha-D-glucosaminyl-diphospho-ditrans,octacis-undecaprenol 3-alpha-mannosyltransferase (EC 2.4.1.348): GDP-alpha-D-mannose + N-acetyl-alpha-D-glucosaminyl-diphospho-ditrans,octacis-undecaprenol = GDP + alpha-D-mannosyl-(1->3)-N-acetyl-alpha-D-glucosaminyl-diphospho-ditrans,octacis-undecaprenol
   note: natural substrates
   ids: MetaCyc RXN-18771; BRENDA BR52254
- mannosyl-N-acetyl-alpha-D-glucosaminyl-diphospho-ditrans,octacis-undecaprenol 3-alpha-mannosyltransferase (EC 2.4.1.349): GDP-alpha-D-mannose + alpha-D-Man-(1rarr3)-alpha-D-GlcNAc-PP-undecaprenol = alpha-D-Man-(1rarr3)-alpha-D-Man-(1rarr3)-alpha-D-GlcNAc-PP-Und + GDP + H+
   note: natural substrates
   ids: MetaCyc RXN-18772
- mannosyl-N-acetyl-alpha-D-glucosaminyl-diphospho-ditrans,octacis-undecaprenol 3-alpha-mannosyltransferase (EC 2.4.1.349): GDP-alpha-D-mannose + alpha-D-Man-(1rarr3)-alpha-D-Man-(1rarr3)-alpha-D-GlcNAc-PP-Und = alpha-D-Man-(1rarr3)-alpha-D-Man-(1rarr3)-alpha-D-Man-(1rarr3)-alpha-D-GlcNAc-PP-Und + GDP + H+
   note: natural substrates
   ids: MetaCyc RXN-18773
-  (EC 2.4.1): GDP-alpha-D-mannose + alpha-D-Man-(1rarr3)-alpha-D-Man-(1rarr3)-alpha-D-Man-(1rarr3)-alpha-D-GlcNAc-PP-Und = beta-D-Man-(1rarr2)-alpha-D-Man-(1rarr2)-alpha-D-Man-(1rarr3)-alpha-D-Man-(1rarr3)-alpha-D-Man-(1rarr3)-alpha-D-Man-(1rarr3)-alphaGlcNAc-PP-Und + GDP + H+
   note: natural substrates
   ids: MetaCyc RXN-22101
-  (EC 2.4.1): GDP-alpha-D-mannose + beta-D-Man-(1rarr2)-alpha-D-Man-(1rarr2)-alpha-D-Man-(1rarr3)-alpha-D-Man-(1rarr3)-alpha-D-Man-(1rarr3)-alpha-D-Man-(1rarr3)-alphaGlcNAc-PP-Und = [beta-D-Man-(1rarr2)-alpha-D-Man-(1rarr2)-alpha-D-Man-(1rarr3)]n-alpha-D-Man-(1rarr3)-alpha-D-Man-(1rarr3)-alpha-D-Man-(1rarr3)-alphaGlcNAc-PP-Und + GDP + H+
   note: natural substrates, polymer
   ids: MetaCyc RXN-22102
-  (EC 2.4.1): GDP-alpha-D-mannose + [beta-D-Man-(1rarr2)-alpha-D-Man-(1rarr2)-alpha-D-Man-(1rarr3)]n-alpha-D-Man-(1rarr3)-alpha-D-Man-(1rarr3)-alpha-D-Man-(1rarr3)-alphaGlcNAc-PP-Und = alpha-D-Man-(1rarr3)-[alpha-D-Man-(1rarr3)-beta-D-Man-(1rarr2)-alpha-D-Man-(1rarr2)]n-alpha-D-Man-(1rarr3)-alpha-D-Man-(1rarr3)-alpha-D-Man-(1rarr3)-alphaGlcNAc-PP-Und + GDP + H+
   note: natural substrates, polymer
   ids: MetaCyc RXN-22103
-  (EC 2.1.1): S-adenosyl-L-methionine + alpha-D-Man-(1rarr3)-[alpha-D-Man-(1rarr3)-beta-D-Man-(1rarr2)-alpha-D-Man-(1rarr2)]n-alpha-D-Man-(1rarr3)-alpha-D-Man-(1rarr3)-alpha-D-Man-(1rarr3)-alphaGlcNAc-PP-Und = Escherichia coli serotype O:8 O antigen + S-adenosyl-L-homocysteine + H+
   note: natural substrates, polymer, protein
   ids: MetaCyc RXN-22104
-  (EC 7.5.2): Escherichia coli serotype O:8 O antigen + ATP + H2O = Escherichia coli serotype O:8 O antigen + ADP + phosphate + H+
   note: natural substrates, protein
   ids: MetaCyc TRANS-RXN-445
Gene names in square brackets are Swiss-Prot proteins with that EC number.